Pathway figure: Involvement of the Janus Kinase/Signal Transducer and Activator of Transcription Signaling Pathway in Multiple Sclerosis and the Animal Model of Experimental Autoimmune Encephalomyelitis
Paper: Involvement of the Janus Kinase/Signal Transducer and Activator of Transcription Signaling Pathway in Multiple Sclerosis and the Animal Model of Experimental Autoimmune Encephalomyelitis. Etty N. Benveniste, et al. J Interferon Cytokine Res. 2014 Aug 1;34(8):577-588. PMC4118716, F1

Caption: The JAK/STAT signaling pathway and domain structure of JAK and STAT proteins. (A) Various cytokines bind to their corresponding cytokine receptor and activate receptor-associated JAKs, leading to recruitment of STATs. JAKs then tyrosine phosphorylate STATs, promoting their activation. STATs dimerize, translocate to the nucleus, and bind to regulatory elements to induce transcription of target genes. (B) JAK and STAT protein domain structure. JAK proteins contain 7 JH domains including the pseudo-kinase domain (JH2) and the kinase domain (JH1). Trans- and autophosphorylation of tyrosine residues in the C-terminal kinase domain lead to the recruitment and activation of STATs. STAT protein structure consists of an amino-terminal domain, a coiled-coil domain, a DNA-binding domain, a linker domain, an SH2 domain, and a transactivation domain. Phosphorylation in the C-terminal transactivation domain by JAKs leads to STAT activation and dimerization. JAK/STAT, Janus kinase/signal transducer and activator of transcription; JH, JAK homology.
